Pathway figure: Didang Tang inhibits intracerebral hemorrhage-induced neuronal injury via ASK1/MKK7/JNK signaling pathway, network pharmacology-based analyses combined with experimental validation
Paper: Didang Tang inhibits intracerebral hemorrhage-induced neuronal injury via ASK1/MKK7/JNK signaling pathway, network pharmacology-based analyses combined with experimental validation. Jing Lu, et al. Heliyon. 2022 Nov;8(11):e11407. PMC9647469, F3
Text mining of the figure suggests these Homo sapiens genes: HSP90AA1, PPARG, SRC, TP53, CASP3, CTNNB1, JUN, PTGS2, NOS3, MMP9, MYC, GPT, PPARA, CASP8, SLC2A4, KDR, CASP9, IKBKB, NR3C1, GRIN2B, CSF2, NOS2, PRKACA, CCNB1, PGR, IL1B
Text mining of the figure suggests these Mus musculus genes: Hsp90aa1, Pparg, Src, Casp3, Ctnnb1, Jun, Ptgs2, Nos3, Mmp9, Myc, Gpt, Ppara, Casp8, Slc2a4, Kdr, Casp9, Ikbkb, Nr3c1, Grin2b, Csf2, Nos2, Prkaca, Ccnb1, Pgr, Il1b

Caption: Protein-protein interaction (PPI) network of DDT target for the treatment of ICH. (A) Hub genes of DDT for ICH. The top 35 key targets were screened by degree value using the CytoNCA plugin. (B) STRING analysis of the PPI network of DDT targets for treating ICH. Different colored spheres represent target genes, with protein structures inside. Lines indicate interactions between protein targets. The thicker lines represent the more considerable degree of the target node. (C) Statistical analysis of (B) The X-axis represented the name of the protein, and the Y-axis represented the number of network neighbor nodes.
